Reaction: 1-Phosphatidyl-1D-myo-inositol 4,5-bisphosphate(16:0/16:0) + H2O = 1D-myo-inositol 1,4,5-trisphosphate + 1,2-dihexadecanoyl-sn-glycerol
Not balanced or not checked.
Compounds:
- 1-Phosphatidyl-1D-myo-inositol 4,5-bisphosphate(16:0/16:0) (MNXM1093646; biggM:pail45p160)
- H2O (WATER; mnx:WATER), H2O, charge 0, SMILES [H]O[H]
- 1D-myo-inositol 1,4,5-trisphosphate (MNXM1103971; chebi:203600), C6H9O15P3, charge -6, SMILES O=P([O-])([O-])O[C@@H]1[C@H](O)[C@H](O)[C@@H](OP(=O)([O-])[O-])[C@H](OP(=O)([O-])[O-])[C@H]1O
- 1,2-dihexadecanoyl-sn-glycerol (MNXM3132; chebi:82929), C35H68O5, charge 0, SMILES CCCCCCCCCCCCCCCC(=O)OC[C@H](CO)OC(=O)CCCCCCCCCCCCCCC

The same reaction in each source database:
- BiGG: 1,2-Diacyl-sn-glycerol (dihexadecanoyl, n-C16:0) + H+ + 1D myo Inositol 1 4 5 trisphosphate C6H9O15P3 = H2O H2O + 1-Phosphatidyl-1D-myo-inositol 4,5-bisphosphate(16:0/16:0)

Names: Phosphatidylinositol specific phospholipase C (16:0/16:0)

Source identifiers: BiGG PIPLC_PALM_PALM_c
MetaNetX MNXR160832
